acyl-lipid (9+3)-(E)-desaturase
Rhea reaction RHEA:46240

Enzyme classification: EC 1.14.19.34, acyl-lipid (9+3)-(E)-desaturase
Equation: a (9Z)-hexadecenoyl-containing glycerolipid + 2 Fe(II)-[cytochrome b5] + O2 + 2 H(+) = a (9Z,12E)-hexadecadienoyl-containing glycerolipid + 2 Fe(III)-[cytochrome b5] + 2 H2O
Left side:
- a (9Z)-hexadecenoyl-containing glycerolipid [palmitoleoyl-containing glycerolipid]: CHEBI:88261; formula C16H29OR, charge 0; SMILES *C(=O)CCCCCCC/C=C\CCCCCC
- O2 [dioxygen]: CHEBI:15379; formula O2, charge 0; SMILES O=O
- 2 x Fe(II)-[cytochrome b5]: GENERIC:10438; reactive part Fe(2+) (CHEBI:29033)
- 2 x H(+) [hydron]: CHEBI:15378; formula H, charge 1; SMILES [H+]
Right side:
- a (9Z,12E)-hexadecadienoyl-containing glycerolipid [(9Z,12E)-hexadecadienoyl-containing glycerolipid]: CHEBI:88262; formula C16H27OR, charge 0; SMILES *C(=O)CCCCCCC/C=C\C/C=C/CCC
- 2 x Fe(III)-[cytochrome b5]: GENERIC:10439; reactive part Fe(3+) (CHEBI:29034)
- 2 x H2O [water]: CHEBI:15377; formula H2O, charge 0; SMILES O
Reaction SMILES (left to right): *C(=O)CCCCCCC/C=C\CCCCCC.[Fe+2].[Fe+2].O=O.[H+].[H+]>>*C(=O)CCCCCCC/C=C\C/C=C/CCC.[Fe+3].[Fe+3].[H]O[H].[H]O[H]
Status: approved, chemically balanced.
Cross-references: MetaCyc RXN-16163

Enzymes curated in Swiss-Prot (2 proteins, 2 organisms):
- Dimorphotheca sinuata (African daisy): Acyl-lipid (9+3)-(E)-desaturase (Q6RS95; experimental; PMID:14718523)
- Vernicia fordii (Tung oil tree) (Aleurites fordii): Bifunctional desaturase/conjugase FADX (Q8GZC2; experimental; PMID:12481086)

Literature: PMID:12481086, PMID:14718523
